# NEU1 protein (gene NEU1, UniProt Q5JQI0, HMDBP09379, locus 6p21.3); also called SubName: Sialidase 1 (Lysosomal sialidase), SubName: Sialidase 1 (Lysosomal sialidase), isoform CRA_a, SubName: cDNA, FLJ93471, Homo sapiens sialidase 1 (lysosomal sialidase) (NEU1), mRNA

Organism: Homo sapiens
Type: enzyme

## Associated metabolites
N-Acetylneuraminic acid; Water; Ganglioside GM3 (d18:1/12:0); Ganglioside GM3 (d18:1/9Z-18:1); Ganglioside GM3 (d18:1/16:0); Ganglioside GM3 (d18:1/18:0); Ganglioside GM3 (d18:1/20:0); Ganglioside GM3 (d18:1/22:0); Ganglioside GM3 (d18:1/24:1(15Z)); Ganglioside GM3 (d18:1/26:1(17Z))); Ganglioside GM3 (d18:1/26:0); Ganglioside GM3 (d18:1/24:0); Ganglioside GM3 (d18:1/25:0); Ganglioside GM1 (18:1/12:0); Ganglioside GM1 (18:1/9Z-18:1); Ganglioside GM1 (18:1/16:0); Ganglioside GM1 (18:1/18:0); Ganglioside GM1 (18:1/20:0); Ganglioside GM1 (18:1/22:0); Ganglioside GM1 (d18:1/24:1(15Z)); Ganglioside GM1 (d18:1/26:1(17Z))); Ganglioside GM1 (d18:1/26:0); Ganglioside GM1 (d18:1/24:0); Ganglioside GM1 (d18:1/25:0); LacCer(d18:1/12:0); LacCer(d18:1/24:1(15Z)); LacCer(d18:1/26:1(17Z)); LacCer(d18:1/26:0); LacCer(d18:1/25:0); Ganglioside GA2 (d18:1/12:0); Ganglioside GA2 (d18:1/9Z-18:1); Ganglioside GA2 (d18:1/16:0); Ganglioside GA2 (d18:1/18:0); Ganglioside GA2 (d18:1/20:0); Ganglioside GA2 (d18:1/22:0); Ganglioside GA2 (d18:1/24:1(15Z)); Ganglioside GA2 (d18:1/26:1(17Z)); Ganglioside GA2 (d18:1/26:0); Ganglioside GA2 (d18:1/24:0); Ganglioside GA2 (d18:1/25:0); Ganglioside GM2 (d18:1/12:0); Ganglioside GM2 (d18:1/9Z-18:1); Ganglioside GM2 (d18:1/16:0); Ganglioside GM2 (d18:1/18:0); Ganglioside GM2 (d18:1/22:0); Ganglioside GM2 (d18:1/24:1(15Z)); Ganglioside GM2 (d18:1/26:1(17Z)); Ganglioside GM2 (d18:1/26:0); Ganglioside GM2 (d18:1/24:0); Ganglioside GM2 (d18:1/25:0); LacCer(d18:1/16:0); Galactosylceramide (d18:1/16:0); Galactosylceramide (d18:1/18:0); Galactosylceramide (d18:1/20:0); Galactosylceramide (d18:1/22:0); Galactosylceramide (d18:1/24:1(15Z)); Galactosylceramide (d18:1/26:1(17Z)); Galactosylceramide (d18:1/18:1(9Z))